Organism: Homo sapiens

Complexes listed under this subunit:
- [this subunit], IST1 [PDB; PDB:4u7y]
- [this subunit], CHMP2B [PDB; PDB:2jqk]

Subunit: VPS4B